Pathway figure: Proposed model illustrating the mechanisms by which AMPK functions as a central metabolic switch that governs glucose and lipid metabolism and activation of this master switch serves as a danger signal to alert NKT cells to infection and malignancy
Paper: Alterations in cellular metabolism modulate CD1d-mediated NKT-cell responses. Tonya J. Webb, et al. Pathog Dis. 2016 Aug 1;74(6):ftw055. PMC5985505, F6
Text mining of the figure suggests these Homo sapiens genes: ACACB, ADIPOQ, PRKAG3, PRKAB2, PRKAG1, PRKAG2, PRKAA1, ACACA, PRKAA2, PRKAB1

Caption: Proposed model illustrating the mechanisms by which AMPK functions as a central metabolic switch that governs glucose and lipid metabolism and activation of this master switch serves as a danger signal to alert NKT cells to infection and malignancy. Once activated, AMPK reduces plasma insulin levels, suppresses ATP-consuming metabolic functions (such as synthesis of fatty acids, sterols, glycogen and proteins) and increases ATP-producing activities (such as glucose uptake, fatty acid oxidation and mitochondrial biogenesis) to restore energy homeostasis. In this study, antigen presenting cells were pretreated with 2DOG, cobalt chloride, AICAR, A769662 and metformin to targeted several steps in this pathway, as indicated with red arrows, and found an enhanced CD1d-mediated NKT-cell activation. These data suggest that targeting cellular metabolism may serve as a novel means of inducing innate immune responses.
